Relations of Homo sapiens GLO1 in PhosphoSitePlus, through Pathway Commons

GLO1 has its phosphorylation controlled by ABL1 [PMID 34838714]; CAMK2A [PMID 19199007, 32966793, 33459186]; EPHA2 [PMID 34838714]; EPHA5 [PMID 34838714]; EPHA6 [PMID 34838714]; EPHA7 [PMID 34838714]; EPHA8 [PMID 34838714]; FGFR2 [PMID 34838714]; FGFR3 [PMID 34838714]; FGFR4 [PMID 34838714]; FGR [PMID 34838714]; FLT1 [PMID 34838714]; FLT4 [PMID 34838714]; LYN [PMID 34838714]; SRC [PMID 34838714]; YES1 [PMID 34838714].